enabled by GET1 Scer
Organism: Saccharomyces cerevisiae S288C
Type: Gene Ontology causal activity model

Activities:
1. transmembrane protein transporter activity, enabled by GET1 [PMID 36640319]
   occurs in: endoplasmic reticulum membrane [PMID 36640319]
   part of: establishment of protein localization to endoplasmic reticulum membrane [PMID 36640319]

Gene products: GET1